Organism: Caldicellulosiruptor bescii (strain ATCC BAA-1888 / DSM 6725 / KCTC 15123 / Z-1320) (Anaerocellum thermophilum)

Sub-pathway: L-glutamate 5-semialdehyde from L-glutamate
Step 2 of 2: Gamma-glutamyl phosphate reductase, gene proA (Athe_1644), UniProt B9MK80, EC 1.2.1.41
  L-glutamate 5-semialdehyde + phosphate + NADP(+) = L-glutamyl 5-phosphate + NADPH + H(+) [RHEA:19541]
  Location: Cytoplasm
  Evidence for the pathway: by sequence model

Pathway: L-proline biosynthesis (amino-acid biosynthesis) in Caldicellulosiruptor bescii (strain ATCC BAA-1888 / DSM 6725 / KCTC 15123 / Z-1320) (Anaerocellum thermophilum).
